Organism: Homo sapiens

Regulation collected from pathway and interaction resources:
- ALK (ALK tyrosine kinase receptor) acts on [this gene product] [PhosphoSite; PMID 31341009]
- AR (Androgen receptor) regulates transcription of [this gene product] [HTRIdb; PMID 20610535]
- FOXP3 (Forkhead box protein P3) regulates transcription of [this gene product] [HTRIdb; PMID 20554955]
- STAT1 (Signal transducer and activator of transcription 1-alpha/beta) induces transcription of [this gene product] [DoRothEA-A, ORegAnno, PAZAR, DoRothEA confidence A; PMID 22951020]
- Phosphorylation at Tyr202 by ALK [PhosphoSite]
- Binding partners, no direction known: ELP1 [HINT, InnateDB, IntAct; PMID 11714725, 11818576, 18303054, 19185337, 22854966, 33961781, 36617428, 38750017]; ELP4 [HINT, InnateDB; PMID 22854966, 33961781, 11714725]

Intercellular roles and location: intracellular, receptor
NetPath pathways: T Cell Receptor (TCR)

Target: ELP3
Identifier: Q9H9T3
Protein name: Elongator complex protein 3